Signaling by NOTCH (SBML model, repository jeszyman/biotools) (part 6 of 6)

The Notch Signaling Pathway (NSP) is a highly conserved pathway for cell-cell communication. NSP is involved in the regulation of cellular differentiation, proliferation, and specification. For example, it is utilised by continually renewing adult tissues such as blood, skin, and gut epithelium not only to maintain stem cells in a proliferative, pluripotent, and undifferentiated state but also to direct the cellular progeny to adopt different developmental cell fates. Analogously, it is used during embryonic development to create fine-grained patterns of differentiated cells, notably during neurogenesis where the NSP controls patches such as that of the vertebrate inner ear where individual hair cells are surrounded by supporting cells.This process is known as lateral inhibition: a molecular mechanism whereby individual cells within a field are stochastically selected to adopt particular cell fates and the NSP inhibits their direct neighbours from doing the same. The NSP has been adopted by several other biological systems for binary cell fate choice. In addition, the NSP is also used during vertebrate segmentation to divide the growing embryo into regular blocks called somites which eventually form the vertebrae. The core of this process relies on regular pulses of Notch signaling generated from a molecular oscillator in the presomatic mesoderm.The Notch receptor is synthesized in the rough endoplasmic reticulum as a single polypeptide precursor. Newly synthesized Notch receptor is proteolytically cleaved in the trans-golgi network, creating a heterodimeric mature receptor comprising of non-covalently associated extracellular and transmembrane subunits. This assembly travels to the cell surface ready to interact with specific ligands. Following ligand activation and further proteolytic cleavage, an intracellular domain is released and translocates to the nucleus where it regulates gene expression.

113. DLGAP5 gene transcription is stimulated by NOTCH3: DLGAP5 gene [nucleoplasm] [nucleoplasm] => DLGAP5 [cytosol] [cytosol]
   stimulator: NOTCH3 coactivator complex:DLGAP5 gene [nucleoplasm] [nucleoplasm]
   Binding of the NOTCH3 coactivator complex to RBPJ response elements in the promoter of the DLGAP5 gene stimulates DLGAP5 transcription. DLGAP5 is involved in G2/M transition and is overexpressed in ovarian cancer cells. NOTCH3 gene is frequently amplified in ovarian cancer (Chen et al. 2012).
114. PLXND1 gene expression is stimulated by NOTCH1,NOTCH3 coactivator complexes: PLXND1 gene [nucleoplasm] [nucleoplasm] => PLXND1 [plasma membrane] [plasma membrane]
   stimulator: NOTCH1,NOTCH3 coactivator complex:PLXND1 gene [nucleoplasm] [nucleoplasm]
   PLXND1 gene transcription is stimulated by NOTCH1 and NOTCH3 coactivator complexes. PLXND1 encodes the semaphorin receptor Plexin-D1, involved in neuronal migration as well as cancer cell invasiveness (Rehman et al. 2016).
115. NOTCH3 coactivator complex and STAT1 bind HES1 gene promoter: HES1 gene [nucleoplasm] [nucleoplasm] + NOTCH3 coactivator complex [nucleoplasm] [nucleoplasm] + p-Y701-STAT1 dimer [nucleoplasm] [nucleoplasm] => NOTCH3 coactivator complex:p-Y701-STAT1 dimer:HES1 gene [nucleoplasm] [nucleoplasm]
   NOTCH3 coactivator complex, composed of at least NICD3 (NOTCH3 intracellular domain), RBPJ and MAML (MAML1, MAML2 or MAML3; possibly MAMLD1), directly binds to RBPJ elements in the HES1 gene promoter (Lin et al. 2002). STAT1 can bind to STAT response elements in the HES1 gene promoter and enhance HES1 transcription induced by NICD3. In breast cancer, stromal cells secrete RNA-containing exosomes. Upon uptake of exosomes by breast cancer cells, STAT1-dependent antiviral signaling is initiated. Stromal cells also express JAG1 ligand on their surface and, in parallel to STAT1 signaling, activate NOTCH3 signaling in NOTCH3-expressing breast cancer cells. Synergistic activation of NOTCH3 and STAT1 increases breast cancer radiation resistance (Boelens et al. 2014).
116. FABP7 gene expression is positively regulated by NOTCH1 and NOTCH3: FABP7 gene [nucleoplasm] [nucleoplasm] => FABP7 [cytosol] [cytosol]
   stimulator: NOTCH1,NOTCH3 coactivator complexes [nucleoplasm] [nucleoplasm]
   Based on studies in mice, expression of FABP7 (BLBP) in radial glia is positively regulated by NOTCH1 and NOTCH3 during neuronal migration (Anthony et al. 2005, Keilani and Sugaya 2008). The promoter of the mouse Fabp7 gene contains an Rbpj binding site needed for Fabp7 expression (Anthony et al. 2005). Several sites related to the consensus RBPJ binding sequence exist in the human FABP7 gene promoter.
117. NOTCH3 coactivator complex binds DLGAP5 gene promoter: DLGAP5 gene [nucleoplasm] [nucleoplasm] + NOTCH3 coactivator complex [nucleoplasm] [nucleoplasm] => NOTCH3 coactivator complex:DLGAP5 gene [nucleoplasm] [nucleoplasm]
   NOTCH3 coactivator complex binds the RBPJ (CSL) response elements in the promoter of the DLGAP5 gene. Two adjacent CSL-binding motifs in the DLGAP5 promoter, which are 6 bp apart, are both necessary for NOTCH3-mediated induction of DLGAP5 transcription (Chen et al. 2012).
118. HES5 gene expression is stimulated by NOTCH3: HES5 gene [nucleoplasm] [nucleoplasm] => HES5 [nucleoplasm] [nucleoplasm]
   stimulator: NOTCH3 coactivator complex [nucleoplasm] [nucleoplasm]
   Based on studies in mouse, NOTCH3 intracellular domain (NICD3), likely in complex with RBPJ and MAML (MAML1, MAML2 or MAML3), positively regulates transcription from the HES5 gene promoter. While HES5 promoter contains RBPJ binding elements, direct binding of the NOTCH3 coactivator complex to the HES5 promoter has not been demonstrated (Lin et al. 2002, Shimizu et al. 2002). Studies in rats suggest that NOTCH3-mediated upregulation of HES5 plays a key role in the development of pulmonary arterial hypertension. NOTCH3 and HES5 are both expressed in vascular smooth muscle cells of small pulmonary arteries of human and rat lungs, with NOTCH3 and HES5 levels increased in hypertensive human and rat lung tissues (Li et al. 2009).
119. IK1 binds the PTCRA gene promoter: IK1 [nucleoplasm] [nucleoplasm] + PTCRA gene [nucleoplasm] [nucleoplasm] => IK1:PTCRA gene [nucleoplasm] [nucleoplasm]
   IK1, the splicing isoform 1 of the transcription factor Ikaros (IKZF1), binds to the promoter of the PTCRA gene, encoding pre-TCR-alpha. IK1-bindining sites overlap with RBPJ-binding sites. Therefore, IK1 competes with NOTCH3 coactivator complexes for binding to the PTCRA promoter (Bellavia et al. 2007). It is unknown which IK1 heterodimerization partners are involved in binding to the PTCRA promoter.
120. PBX1 gene expression is stimulated by NOTCH3: PBX1 gene [nucleoplasm] [nucleoplasm] => PBX1 [nucleoplasm] [nucleoplasm]
   stimulator: NOTCH3 coactivator complex:PBX1 gene [nucleoplasm] [nucleoplasm]
   PBX1 gene transcription is directly stimulated by the NOTCH3 coactivator complex (Park et al. 2008). NOTCH3 gene is amplified in high-grade ovarian serous carcinoma and NOTCH3 overexpression contributes to cancer cell growth (Park et al. 2006). Overexpression of NOTCH3 in high-grade ovarian serous carcinoma correlates with overexpression of PBX1 (Park et al. 2006, Park et al. 2008). PBX1 gene encodes a homeodomain transcription factor PBX1 which is a B cell leukemia (B-ALL) oncogene (Nourse et al. 1990, Kamps et al. 1991) and is also overexpressed in melanoma (Shiraishi et al. 2007).
121. WWC1 (Kibra) gene expression is stimulated by NOTCH3: WWC1 gene [nucleoplasm] [nucleoplasm] => WWC1 [cytosol] [cytosol]
   stimulator: NOTCH3 coactivator complex:WWC1 gene [nucleoplasm] [nucleoplasm]
   The NOTCH3 coactivator complex directly stimulates WWC1 gene transcription. WWC1 gene encodes the protein Kibra, involved in Hippo signaling. NOTCH3-mediated induction of WWC1 positively regulates Hippo signaling and inhibits epithelial-to-mesenchymal transition (EMT) in triple negative breast cancer cells (Zhang et al. 2016).
122. HEY2 gene expression is positively regulated by NOTCH3: HEY2 gene [nucleoplasm] [nucleoplasm] => HEY2 [nucleoplasm] [nucleoplasm]
   stimulator: NOTCH3 coactivator complex [nucleoplasm] [nucleoplasm]
   Based on a study involving mouse and rat proteins and DNA, NOTCH3 coactivator complex positively regulates transcription of HEY2 (HRT2). Direct binding of NOTCH3 to the HEY2 gene promoter has not been demonstrated (Wang et al. 2002).
123. PTCRA gene expression is stimulated by NOTCH3 and inhibited by IK1: PTCRA gene [nucleoplasm] [nucleoplasm] => PTCRA [plasma membrane] [plasma membrane]
   stimulator: NOTCH3 coactivator complex:PTCRA gene [nucleoplasm] [nucleoplasm]
   inhibitor: IK1:PTCRA gene [nucleoplasm] [nucleoplasm]
   Based on studies in mice, NOTCH3 intracellular domain NICD3 positively regulates transcription of the PTCRA gene, encoding pre-T-cell receptor alpha (pre-TCR-alpha or pTalpha). NICD3-mediated induction of PTCRA transcription is RBPJ and MAML dependent, and the PTCRA promoter contains several RBPJ-binding sites (Talora et al. 2003, Bellavia et al. 2007). IK1, splicing isoform of the transcription factor Ikaros (IKZF1), competes with RBPJ for binding to the PTCRA promoter and inhibits PTCRA transcription. NOTCH3, through pre-TCR signaling, stimulates expression of the RNA binding protein HuD, which promotes splicing of IKZF1 into dominant negative isoforms. These dominant negative isoforms of IKZF1 heterodimerize with IK1, preventing its binding to target DNA sequences and thus contributing
124. NICD3 binds RBPJ and MAML in the nucleus: NICD3 [nucleoplasm] [nucleoplasm] + MAML [nucleoplasm] [nucleoplasm] + RBPJ [nucleoplasm] [nucleoplasm] => NOTCH3 coactivator complex [nucleoplasm] [nucleoplasm]
   In the nucleus, NICD3 forms a complex with RBPJ (CBF1, CSL) and MAML (mastermind) proteins MAML1, MAML2 or MAML3 (possibly also MAMLD1). NICD3:RBPJ:MAML complex activates transcription from RBPJ-binding promoter elements (Lin et al. 2002).Besides NICD3, RBPJ and MAML, NOTCH3 coactivator complex likely includes other proteins shown as components of the NOTCH1 coactivator complex. Since disruption of the RBPJ:NCOR corepressor and MAML-mediated recruitment of transcriptional activators has not been studied in the context of NICD3, it is not shown here. More details are available in the pathway Signaling by NOTCH1.Many NOTCH-regulated genes have paired RBPJ-binding sites in their promoters, in head-to-head arrangement, and require cooperative formation of dimeric NOTCH transcription complexes
125. HES1 gene expression is stimulated by NOTCH3 and STAT1: HES1 gene [nucleoplasm] [nucleoplasm] => HES1 [nucleoplasm] [nucleoplasm]
   stimulators: NOTCH3 coactivator complex:HES1 gene [nucleoplasm] [nucleoplasm], NOTCH3 coactivator complex:p-Y701-STAT1 dimer:HES1 gene [nucleoplasm] [nucleoplasm]
   Based on studies in a mouse system, HES1 gene expression is directly stimulated by the NOTCH3 coactivator complex (Lin et al. 2002, Shimizu et al. 2002). Activated STAT1 directly enhances HES1 transcription induced by NICD3 (Boelens et al. 2014).
126. NOTCH3 coactivator complex binds PBX1 gene promoter: NOTCH3 coactivator complex [nucleoplasm] [nucleoplasm] + PBX1 gene [nucleoplasm] [nucleoplasm] => NOTCH3 coactivator complex:PBX1 gene [nucleoplasm] [nucleoplasm]
   NOTCH3 coactivator complex binds to RBPJ-binding element in the promoter region of the PBX1 gene (Park et al. 2008).
127. HEY1 gene expression is positively regulated by NOTCH3 and STAT1: HEY1 gene [nucleoplasm] [nucleoplasm] => HEY1 [nucleoplasm] [nucleoplasm]
   stimulators: NOTCH3 coactivator complex [nucleoplasm] [nucleoplasm], p-Y701-STAT1 dimer:HEY1 gene [nucleoplasm] [nucleoplasm]
   Based on a study involving mouse and rat proteins and DNA, NOTCH3 coactivator complex positively regulates transcription of HEY1 (HRT1). Direct binding of NOTCH3 to the HEY1 gene promoter has not been demonstrated (Wang et al. 2002). STAT1 directly enhances HEY1 gene transcription induced by NICD3. In breast cancer, stromal cells secrete RNA-containing exosomes. Upon uptake of exosomes by breast cancer cells, STAT1-dependent antiviral signaling is initiated. Stromal cells also express JAG1 ligand on their surface and, in parallel to STAT1 signaling, activate NOTCH3 signaling in NOTCH3-expressing breast cancer cells. Synergistic activation of NOTCH3 and STAT1 increases breast cancer radiation resistance (Boelens et al. 2014).
128. HEYL gene expression is stimulated by NOTCH3: HEYL Gene [nucleoplasm] [nucleoplasm] => HEYL [nucleoplasm] [nucleoplasm]
   stimulator: NOTCH3 coactivator complex:HEYL gene [nucleoplasm] [nucleoplasm]
   HEYL gene expression is stimulated by NOTCH3 (Maier and Gessler 2000). In developing mouse embryos, Notch3 expression overlaps with HeyL expression in vascular smooth muscle cells and in the thymus (Leimeister et al. 2000).
129. NOTCH3 coactivator complex binds HES1 gene promoter: HES1 gene [nucleoplasm] [nucleoplasm] + NOTCH3 coactivator complex [nucleoplasm] [nucleoplasm] => NOTCH3 coactivator complex:HES1 gene [nucleoplasm] [nucleoplasm]
   NOTCH3 coactivator complex, composed of at least NICD3 (NOTCH3 intracellular domain), RBPJ and MAML (MAML1, MAML2 or MAML3; possibly MAMLD1), directly binds to RBPJ elements in the HES1 gene promoter (Lin et al. 2002).
130. NOTCH3 coactivator complex binds the PTCRA gene promoter: NOTCH3 coactivator complex [nucleoplasm] [nucleoplasm] + PTCRA gene [nucleoplasm] [nucleoplasm] => NOTCH3 coactivator complex:PTCRA gene [nucleoplasm] [nucleoplasm]
   Based on studies in mice, NOTCH3 coactivator complex binds to RBPJ binding sites in the promoter of the PTCRA gene, encoding pre-TCR-alpha (Bellavia et al. 2007).
131. NOTCH3 coactivator complex binds HEYL gene promoter: HEYL Gene [nucleoplasm] [nucleoplasm] + NOTCH3 coactivator complex [nucleoplasm] [nucleoplasm] => NOTCH3 coactivator complex:HEYL gene [nucleoplasm] [nucleoplasm]
   Based on the findings that the NOTCH3 coactivator complex component RBPJ (CSL) binds to RBPJ response elements in the promoter of the HEYL gene (Geimer Le Lay et al. 2014) and that HEYL gene expression is stimulated by NOTCH3 (Maier and Gessler 2000) and overlaps with NOTCH3 expression in vascular smooth muscle cells and the thymus (Leimeister et al. 2000), it can be concluded that the NOTCH3 coactivator complex binds the promoter of the HEYL gene.
132. STAT1 binds HEY1 gene promoter: HEY1 gene [nucleoplasm] [nucleoplasm] + p-Y701-STAT1 dimer [nucleoplasm] [nucleoplasm] => p-Y701-STAT1 dimer:HEY1 gene [nucleoplasm] [nucleoplasm]
   STAT1 can bind to STAT response elements in the HEY1 gene promoter and enhances HEY1 transcription induced by NICD3 (Boelens et al. 2014).
133. NOTCH2 binds CNTN1: NOTCH2 [plasma membrane] [plasma membrane] + CNTN1 [plasma membrane] [plasma membrane] => CNTN1:NOTCH2 [plasma membrane] [plasma membrane]
   CNTN1 (F3, contactin-1) is a neuronal cell adhesion protein that can bind and activate NOTCH2, as well as NOTCH1, and these interactions are thought to play a role in oligodendrocyte maturation. While NOTCH1 activation by CNTN1 was shown to be deltex-dependent, the involvement of deltex in CNTN1-mediated activation of NOTCH2, although likely, has not been examined (Hu et al. 2003).
134. JAG2 binds NOTCH2: NOTCH2 [plasma membrane] [plasma membrane] + JAG2 [plasma membrane] [plasma membrane] => JAG2:NOTCH2 [plasma membrane] [plasma membrane]
   JAG2, expressed on a neighboring cell, binds NOTCH2 and activates intracellular NOTCH2 signaling (Shimizu et al. 2000).
135. JAG1 binds NOTCH2: JAG1 [plasma membrane] [plasma membrane] + NOTCH2/Fringe-modified NOTCH2 [plasma membrane] [plasma membrane] => JAG1:NOTCH2 [plasma membrane] [plasma membrane]
   JAG1, expressed on a neighboring cell, binds NOTCH2 and activates intracellular NOTCH2 signaling (Shimizu et al. 1999, Shimizu et al. 2000). In contrast to NOTCH1, where fringe-mediated modification reduces the affinity of JAG1 for NOTCH1, it seems that fringe-mediated modification of NOTCH2 extracellular domain enhances activation of NOTCH2 signaling by JAG1 (Hicks et al. 2000).JAG1-NOTCH2 signaling axis is affected in Alagille syndrome (AGS), a dominant congenital disorder characterized by hepatic bile duct abnormalities, as well as craniofacial, heart and kidney defects (Alagille et al. 1975, Habib et al. 1987). AGS is predominantly caused by mutations in JAG1 (Oda et al. 1997, Li et al. 1997) and less frequently by mutations in NOTCH2 (McDaniell et al. 2006).JAG1 and NOTCH2 are express
136. Gamma-secretase cleaves CNTN1:NOTCH2 to release NICD2: CNTN1:NOTCH2 [plasma membrane] [plasma membrane] => NICD2 [cytosol] [cytosol]
   stimulator: gamma-secretase complex [plasma membrane] [plasma membrane]
   Binding of CNTN1 to NOTCH2 results in release of the intracellular domain of NOTCH2, NICD2 in a gamma-secretase-dependent way. The role of ADAM10 metalloprotease in this process has not been directly examined (Hu et al. 2003).
137. NEXT2 is cleaved to produce NICD2: NEXT2 [plasma membrane] [plasma membrane] => NOTCH2(1666-1696) [plasma membrane] [plasma membrane] + NICD2 [cytosol] [cytosol]
   catalyst: gamma-secretase complex [plasma membrane] [plasma membrane]
   EC 3.4.23
   NEXT2 fragment of NOTCH2 is further cleaved at the S3 site by the gamma-secretase complex, which releases the intracellular domain NICD2 into the cytosol (Saxena et al. 2001, De Strooper et al. 1999, Schroeter et al. 1998, Fortini 2002).
138. NOTCH2 binds MDK: NOTCH2 [plasma membrane] [plasma membrane] + MDK [extracellular region] [extracellular region] => MDK:NOTCH2 [plasma membrane] [plasma membrane]
   MDK (Midkine, MK) is a secreted, heparin-binding growth factor that acts as a homodimer (Iwasaki et al. 1997). Both the full-length and the C-terminal region of MDK can bind the N-terminus of NOTCH2. In the presence of MDK, NICD2 accumulates in the nucleus in a dose-dependent fashion and epithelial-to-mesenchymal-transition (EMT) morphological changes are induced through a mechanism that has not been fully elucidated (Huang et al. 2008, Gungor et al. 2011).
139. DLL4 binds NOTCH2: NOTCH2 [plasma membrane] [plasma membrane] + DLL4 [plasma membrane] [plasma membrane] => DLL4:NOTCH2 [plasma membrane] [plasma membrane]
   DLL4, expressed on a neighboring cell, binds NOTCH2 receptor and activates NOTCH2 intracellular signaling. The study used recombinant NOTCH2 and DLL4, exogenously expressed in Chinese hamster ovary cells. The species origin of NOTCH2 and DLL4 is not specified in the manuscript by Ji et al. 2004. The impact of fringe-mediated modification of NOTCH2 on activation by DLL4 has not been examined.
140. Ubiquitination of DLL/JAG ligands upon binding to NOTCH2: Ub [cytosol] [cytosol] + DLL/JAG:NOTCH2 [plasma membrane] [plasma membrane] => Ub-DLL/JAG:NOTCH2 [plasma membrane] [plasma membrane]
   catalyst: MIB/NEURL [cytosol] [cytosol]
   EC 6.3.2.19
   NOTCH ligands DLL1, DLL4, JAG1 and JAG2 undergo ubiquitination and endocytosis after binding NOTCH2 in trans. Integrity of the intracellular domain of DLL1 was shown to be essential for the successful release of NOTCH2 intracellular domain, NICD2, in response to DLL1 binding (Shimizu et al. 2002). In Drosophila, ubiquitination of Delta and Serrate ligands is performed by either Mindbomb or Neuralized ubiquitin ligase. In mammals, there are two Mindbomb homologues, MIB1 and MIB2 and two Neuralized homologues, NEURL (also known as NEUR1) and NEURL1B (also known as NEUR2). Although both Mib1 and Mib2 ubiquitinate Delta (Koo et al. 2005), only Mib1 was shown to be essential for normal development in mice, with Mib1 deficient mice exhibiting typical Notch deficiency phenotypes (Koo et al. 2007)
141. DLL1 binds NOTCH2: NOTCH2/Fringe-modified NOTCH2 [plasma membrane] [plasma membrane] + DLL1 [plasma membrane] [plasma membrane] => DLL1:NOTCH2 [plasma membrane] [plasma membrane]
   DLL1, expressed on the surface of a neighboring cell, binds NOTCH2 and activates NOTCH2-mediated intracellular signaling (Shimizu et al. 2000). Modification of NOTCH2 extracellular domain by fringe enzymes enhances NOTCH2 activation by DLL1 (Hicks et al. 2000). Activation of NOTCH2 signaling by DLL1 may regulate regeneration and proliferation of renal tubules during acute kidney injury (Kobayashi et al. 2008).
142. NOTCH2-ligand complex is cleaved to produce NEXT2: Ub-DLL/JAG:NOTCH2 [plasma membrane] [plasma membrane] => NOTCH2 fragment:DLL/JAG [plasma membrane] [plasma membrane] + NEXT2 [plasma membrane] [plasma membrane]
   catalyst: ADAM10:Zn2+ [plasma membrane] [plasma membrane]
   Ligand binding induces a conformational change in NOTCH2, through mechanical pulling of NOTCH triggered by endocytosis of the receptor-attached ligand (Meloty-Kapella et al. 2012). This conformational change exposes the S2 site in the extracellular region of NOTCH2 and results in cleavage of NOTCH2 by ADAM10 metalloprotease (Gibb et al. 2010, Groot et al. 2014), generating the membrane-anchored NOTCH2 fragment NEXT2 (Shimizu et al. 2000). The extracellular NOTCH2 portion remains attached to the ligand presented on the plasma membrane of a neighboring cell.
143. NICD2 traffics to the nucleus: NICD2 [cytosol] [cytosol] => NICD2 [nucleoplasm] [nucleoplasm]
   The cytosolic NICD2 translocates to the nucleus.
144. NOTCH2 coactivator complex binds HES1 promoter: HES1 gene [nucleoplasm] [nucleoplasm] + NOTCH2 Coactivator Complex [nucleoplasm] [nucleoplasm] => NOTCH2 Coactivator Complex:HES1 gene [nucleoplasm] [nucleoplasm]
   NOTCH2 intracellular domain, NICD2, as a part of the NOTCH2 coactivator complex, binds RBPJ elements in the promoter of HES1 gene (Shimizu et al. 2002).
145. NICD2 binds RBPJ and MAML in the nucleus: MAML [nucleoplasm] [nucleoplasm] + NICD2 [nucleoplasm] [nucleoplasm] + RBPJ [nucleoplasm] [nucleoplasm] => NOTCH2 Coactivator Complex [nucleoplasm] [nucleoplasm]
   In the nucleus, NICD2 forms a complex with RBPJ (CBF1, CSL) and MAML (mastermind). NICD2:RBPJ:MAML complex activates transcription from RBPJ-binding promoter elements (Wu et al. 2000). Besides NICD2, RBPJ and MAML, NOTCH2 coactivator complex likely includes other proteins, shown as components of the NOTCH1 coactivator complex. Since disruption of the RBPJ:NCOR corepressor and MAML-mediated recruitment of transcriptional activators has not been studied in the context of NICD2, it is not shown here. More details are available in the pathway Signaling by NOTCH1.Many NOTCH-regulated genes have paired RBPJ-binding sites in their promoters, in head-to-head arrangement, and require cooperative formation of dimeric NOTCH transcription complexes for transcriptional activation (Nam et al. 2007).
146. NOTCH2 stimulates transcription of FCER2 (CD23A): FCER2 gene [nucleoplasm] [nucleoplasm] => FCER2(1-321) [plasma membrane] [plasma membrane]
   stimulator: NOTCH2 Coactivator Complex:FCER2 gene [nucleoplasm] [nucleoplasm]
   Transient transfection of a human pre-B-cell line REH with a vector encoding recombinant rat NICD2 induces endogenous FCER2 transcription. Overexpression of FCER2 (CD23A) is a hallmark of B-cell chronic lymphocytic leukemia (B-CLL) and correlates with the malfunction of apoptosis, which is thought be an underlying mechanism of B-CLL development. The Epstein-Barr virus protein EBNA2 can also activate FCER2 transcription through RBPJ promoter elements, possibly by mimicking NOTCH2 signaling (Hubmann et al. 2002).
147. NOTCH2 stimulates GZMB transcription: GZMB Gene [nucleoplasm] [nucleoplasm] => GZMB [cytosol] [cytosol]
   stimulator: NOTCH2 coactivator complex:p-S133-CREB1:EP300:GZMB Gene [nucleoplasm] [nucleoplasm]
   NOTCH2 coactivator complex together with CREB1 and EP300 stimulates transcription of GZMB (granzyme B), which is important for the cytotoxic function of CD8+ T-cells (Maekawa et al. 2008).
148. NOTCH2 stimulates HES1 transcription: HES1 gene [nucleoplasm] [nucleoplasm] => HES1 [nucleoplasm] [nucleoplasm]
   stimulator: NOTCH2 Coactivator Complex:HES1 gene [nucleoplasm] [nucleoplasm]
   NOTCH2 coactivator complex bound to RBPJ elements in the promoter of HES1 gene stimulates HES1 transcription (Shimizu et al. 2002).
149. NOTCH2 coactivator complex binds HES5 promoter: NOTCH2 Coactivator Complex [nucleoplasm] [nucleoplasm] + HES5 gene [nucleoplasm] [nucleoplasm] => NOTCH2 Coactivator Complex:HES5 gene [nucleoplasm] [nucleoplasm]
   NOTCH2 intracellular domain, NICD2, as a part of the NOTCH2 coactivator complex, binds RBPJ elements in the promoter of HES5 gene (Shimizu et al. 2002).
150. NOTCH2 coactivator complex binds FCER2 promoter: NOTCH2 Coactivator Complex [nucleoplasm] [nucleoplasm] + FCER2 gene [nucleoplasm] [nucleoplasm] => NOTCH2 Coactivator Complex:FCER2 gene [nucleoplasm] [nucleoplasm]
   The promoter of FCER2 (CD23A) contains several RBPJ (CSL i.e. CBF) binding sites that are occupied by RBPJ transcription complexes that contain NICD2, but not NICD1. The association of NICD2 with RBPJ promoter elements of FCER2 gene was demonstrated by electromobility shift assays on nuclear extracts of human B-cell chronic lymphocytic leukemia (B-CLL) cells (Hubmann et al. 2002).
151. NOTCH2 stimulates transcription of HES5: HES5 gene [nucleoplasm] [nucleoplasm] => HES5 [nucleoplasm] [nucleoplasm]
   stimulator: NOTCH2 Coactivator Complex:HES5 gene [nucleoplasm] [nucleoplasm]
   NOTCH2 coactivator complex bound to HES5 promoter stimulates HES5 transcription (Shimizu et al. 2002).
152. NOTCH2 coactivator complex and phosphorylated CREB1 bind GZMB promoter: NOTCH2 Coactivator Complex [nucleoplasm] [nucleoplasm] + GZMB Gene [nucleoplasm] [nucleoplasm] + EP300 [nucleoplasm] [nucleoplasm] + p-S133-CREB1 homodimer [nucleoplasm] [nucleoplasm] => NOTCH2 coactivator complex:p-S133-CREB1:EP300:GZMB Gene [nucleoplasm] [nucleoplasm]
   GZMB (granzyme B) promoter contains several RBPJ binding elements (RBEs). NOTCH2 coactivator complex occupies the proximal RBE and at the same time interacts with phosphorylated CREB1, bound to an adjacent CRE site. EP300 transcriptional coactivator is also recruited to this complex through association with CREB1 (Maekawa et al. 2008).